# Phosphatidylcholine Biosynthesis PC(11D5/9D3) (SMP0030253, PW031135)

Organism: Homo sapiens
Category: Metabolite Pathway / Metabolic

## Description
Phosphatidylcholines (PC) are a class of phospholipids that incorporate a phosphocholine headgroup into a diacylglycerol backbone. They are the most abundant phospholipid in eukaryotic cell membranes and has both structural and signalling roles. In eukaryotes, there exist two phosphatidylcholine biosynthesis pathways: the Kennedy pathway and the methylation pathway. The Kennedy pathway begins with the direct phosphorylation of free choline into phosphocholine followed by conversion into CDP-choline and subsequently phosphatidylcholine. It is the major synthesis route in animals. The methylation pathway involves the 3 successive methylations of phosphatidylethanolamine to form phosphatidylcholine. The first reaction of the Kennedy pathway involves the cytosol-localized enzyme choline/ethanolamine kinase catalyzing the conversion of choline into phosphocholine. Second, choline-phosphate cytidylyltransferase, localized to the endoplasmic reticulum membrane, catalyzes the conversion of phosphocholine to CDP-choline. Last, choline/ethanolaminephosphotransferase catalyzes phosphatidylcholine biosynthesis from CDP-choline. It requires either magnesium or manganese ions as cofactors. A parallel Kennedy pathway forms phosphatidylethanolamine from ethanolamine - the only difference being a different enzyme, ethanolamine-phosphate cytidylyltransferase, catalyzing the second step. Phosphatidylethanolamine is also synthesized from phosphatidylserine in the mitochondrial membrane by phosphatidylserine decarboxylase. Phosphatidylethanolamine funnels into the methylation pathway in which phosphatidylethanolamine N-methyltransferase (PEMT) then catalyzes three sequential N-methylation steps to convert phosphatidylethanolamine to phosphatidylcholine. PEMT uses S-adenosyl-L-methionine as a methyl donor.

## Reactions and transport
1. PS(11D5/9D3) => PE(11D5/9D3) + Carbon dioxide; catalyst: Phosphatidylserine decarboxylase proenzyme (PISD)
2. PE(11D5/9D3) + S-Adenosylmethionine => S-Adenosylhomocysteine + PE-NMe(11D5/9D3); catalyst: Phosphatidylethanolamine N-methyltransferase (PEMT)
3. S-Adenosylmethionine + PE-NMe(11D5/9D3) => S-Adenosylhomocysteine + PE-NMe2(11D5/9D3); catalyst: Phosphatidylethanolamine N-methyltransferase (PEMT); EC 2.1.1.71
4. PE-NMe2(11D5/9D3) + S-Adenosylmethionine => S-Adenosylhomocysteine + PC(11D5/9D3); catalyst: Phosphatidylethanolamine N-methyltransferase (PEMT); EC 2.1.1.71
5. Ethanolamine + Adenosine triphosphate => Adenosine diphosphate + Hydrogen Ion + O-Phosphoethanolamine; catalyst: Choline kinase alpha (CHKA); EC 2.7.1.82
6. Cytidine triphosphate + O-Phosphoethanolamine => CDP-Ethanolamine + Pyrophosphate; catalyst: Ethanolamine-phosphate cytidylyltransferase (PCYT2); EC 2.7.7.14
7. CDP-Ethanolamine + DG(11D5/9D3/0:0) => Cytidine monophosphate + PE(11D5/9D3); catalyst: Choline/ethanolaminephosphotransferase 1 (CEPT1)
8. Choline + Adenosine triphosphate => Adenosine diphosphate + Phosphorylcholine; catalyst: Choline kinase alpha (CHKA)
9. Cytidine triphosphate + Phosphorylcholine => CDP-Choline + Pyrophosphate; catalyst: Choline-phosphate cytidylyltransferase A (PCYT1A); EC 2.7.7.15
10. DG(11D5/9D3/0:0) + CDP-Choline => Cytidine monophosphate + Hydrogen Ion + PC(11D5/9D3); catalyst: Choline/ethanolaminephosphotransferase 1 (CEPT1)

## Proteins
Phosphatidylethanolamine N-methyltransferase (PEMT, Q9UBM1); Phosphatidylserine decarboxylase proenzyme (PISD, Q9UG56); Ethanolamine-phosphate cytidylyltransferase (PCYT2, Q99447); Choline/ethanolaminephosphotransferase 1 (CEPT1, Q9Y6K0); Choline kinase alpha (CHKA, P35790); Choline-phosphate cytidylyltransferase A (PCYT1A, P49585)

## Metabolites
Adenosine diphosphate; Adenosine triphosphate; CDP-Choline; CDP-Ethanolamine; Carbon dioxide; Choline; Cytidine monophosphate; Cytidine triphosphate; DG(11D5/9D3/0:0); Ethanolamine; Hydrogen Ion; O-Phosphoethanolamine; PC(11D5/9D3); PE(11D5/9D3); PE-NMe(11D5/9D3); PE-NMe2(11D5/9D3); PS(11D5/9D3); Phosphorylcholine; Pyrophosphate; S-Adenosylhomocysteine; S-Adenosylmethionine

## References
PMID 19915674, PMID 22791820, PMID 10893425, PMID 24387990, PMID 24387991, PMID 7918629, PMID 9083101, PMID 14702039